Air Pollutants (part 27 of 49)
Mus musculus, Comparative Toxicogenomics Database, MeSH D000393

- [Air Pollutants results in increased abundance of Ozone] which results in decreased expression of MPZL3 mRNA (PMID 27106289)
- [Air Pollutants results in increased abundance of Particulate Matter] which results in increased expression of MR1 mRNA (PMID 32579111)
- [Air Pollutants results in increased abundance of [Ozone co-treated with Soot]] which results in decreased expression of MRAP mRNA (PMID 34911549)
- [Air Pollutants results in increased abundance of Ozone] which results in decreased expression of MRAP mRNA (PMID 34911549)
- [Air Pollutants results in increased abundance of Particulate Matter] which results in increased expression of MRAS mRNA (PMID 32579111)
- [Air Pollutants results in increased abundance of Particulate Matter] which results in decreased expression of MRC1 mRNA (PMID 36008994)
- [Air Pollutants results in increased abundance of [Ozone co-treated with Soot]] which results in decreased expression of MRC2 mRNA (PMID 34911549)
- [Air Pollutants results in increased abundance of [Ozone co-treated with Soot]] which results in increased expression of MRE11A mRNA (PMID 34911549)
- [Air Pollutants results in increased abundance of Ozone] which results in increased expression of MRE11A mRNA (PMID 34911549)
- [Air Pollutants results in increased abundance of Soot] which results in increased expression of MRGPRA2B mRNA (PMID 34911549)
- [Air Pollutants results in increased abundance of Particulate Matter] which results in increased expression of MRGPRB1 mRNA (PMID 29883952)
- [Air Pollutants results in increased abundance of Particulate Matter] which results in increased expression of MRGPRF mRNA (PMID 29883952)
- [Air Pollutants results in increased abundance of Particulate Matter] which results in decreased expression of MRM1 mRNA (PMID 29883952)
- [Air Pollutants results in increased abundance of [Ozone co-treated with Soot]] which results in increased expression of MRNIP mRNA (PMID 34911549)
- [Air Pollutants results in increased abundance of Particulate Matter] which results in increased expression of MROH1 mRNA (PMID 32579111)
- [Air Pollutants results in increased abundance of [Ozone co-treated with Soot]] which results in increased expression of MRPL12 mRNA (PMID 34911549)
- [Air Pollutants results in increased abundance of Particulate Matter] which results in increased expression of MRPL15 mRNA (PMID 29883952)
- [Air Pollutants results in increased abundance of [Ozone co-treated with Soot]] which results in increased expression of MRPL16 mRNA (PMID 34911549)
- [Air Pollutants results in increased abundance of [Ozone co-treated with Soot]] which results in increased expression of MRPL17 mRNA (PMID 34911549)
- [Air Pollutants results in increased abundance of Particulate Matter] which results in increased expression of MRPL17 mRNA (PMID 32579111)
- [Air Pollutants results in increased abundance of Ozone] which results in increased expression of MRPL19 mRNA (PMID 34911549)
- [Air Pollutants results in increased abundance of [Ozone co-treated with Soot]] which results in increased expression of MRPL27 mRNA (PMID 34911549)
- [Air Pollutants results in increased abundance of Particulate Matter] which results in increased expression of MRPL27 mRNA (PMID 32579111)
- [Air Pollutants results in increased abundance of [Ozone co-treated with Soot]] which results in increased expression of MRPL28 mRNA (PMID 34911549)
- [Air Pollutants results in increased abundance of [Ozone co-treated with Soot]] which results in increased expression of MRPL32 mRNA (PMID 34911549)
- [Air Pollutants results in increased abundance of Particulate Matter] which results in increased expression of MRPL35 mRNA (PMID 32579111)
- [Air Pollutants results in increased abundance of Particulate Matter] which results in increased expression of MRPL40 mRNA (PMID 32579111)
- [Air Pollutants results in increased abundance of Particulate Matter] which results in increased expression of MRPL47 mRNA (PMID 32579111)
- [Air Pollutants results in increased abundance of Particulate Matter] which results in increased expression of MRPL48 mRNA (PMID 32579111)
- [Air Pollutants results in increased abundance of Particulate Matter] which results in increased expression of MRPL50 mRNA (PMID 32579111)
- [Air Pollutants results in increased abundance of [Ozone co-treated with Soot]] which results in increased expression of MRPL51 mRNA (PMID 34911549)
- [Air Pollutants results in increased abundance of Particulate Matter] which results in increased expression of MRPL51 mRNA (PMID 32579111)
- [Air Pollutants results in increased abundance of [Ozone co-treated with Soot]] which results in increased expression of MRPL53 mRNA (PMID 34911549)
- [Air Pollutants results in increased abundance of [Ozone co-treated with Soot]] which results in increased expression of MRPL54 mRNA (PMID 34911549)
- [Air Pollutants results in increased abundance of Particulate Matter] which results in increased expression of MRPL57 mRNA (PMID 32579111)
- [Air Pollutants results in increased abundance of [Ozone co-treated with Soot]] which results in increased expression of MRPS10 mRNA (PMID 34911549)
- [Air Pollutants results in increased abundance of Particulate Matter] which results in increased expression of MRPS10 mRNA (PMID 32579111)
- [Air Pollutants results in increased abundance of [Ozone co-treated with Soot]] which results in increased expression of MRPS18B mRNA (PMID 34911549)
- [Air Pollutants results in increased abundance of [Ozone co-treated with Soot]] which results in increased expression of MRPS2 mRNA (PMID 34911549)
- [Air Pollutants results in increased abundance of [Ozone co-treated with Soot]] which results in increased expression of MRPS22 mRNA (PMID 34911549)
- [Air Pollutants results in increased abundance of [Ozone co-treated with Soot]] which results in increased expression of MRPS25 mRNA (PMID 34911549)
- [Air Pollutants results in increased abundance of Particulate Matter] which results in increased expression of MRPS28 mRNA (PMID 32579111)
- [Air Pollutants results in increased abundance of Particulate Matter] which results in increased expression of MRPS30 mRNA (PMID 32579111)
- [Air Pollutants results in increased abundance of Particulate Matter] which results in increased expression of MRPS34 mRNA (PMID 32579111)
- [Air Pollutants results in increased abundance of [Ozone co-treated with Soot]] which results in increased expression of MRPS35 mRNA (PMID 34911549)
- [Air Pollutants results in increased abundance of Particulate Matter] which results in increased expression of MRPS35 mRNA (PMID 32579111)
- [Air Pollutants results in increased abundance of [Ozone co-treated with Soot]] which results in increased expression of MRPS36 mRNA (PMID 34911549)
- [Air Pollutants results in increased abundance of Particulate Matter] which results in increased expression of MRTFA mRNA (PMID 32579111)
- [Air Pollutants results in increased abundance of Particulate Matter] which results in increased expression of MRTFB mRNA (PMID 32579111)
- [Air Pollutants results in increased abundance of [Ozone co-treated with Soot]] which results in increased expression of MRTO4 mRNA (PMID 34911549)
- [Air Pollutants results in increased abundance of [Ozone co-treated with Soot]] which results in decreased expression of MS4A1 mRNA (PMID 34911549)
- [Air Pollutants results in increased abundance of Ozone] which results in decreased expression of MS4A10 mRNA (PMID 27106289)
- [[Air Pollutants results in increased abundance of Particulate Matter] which co-treated with Ovalbumin] results in increased expression of MS4A4A mRNA (PMID 32846909)
- [Air Pollutants results in increased abundance of Particulate Matter] which results in decreased expression of MS4A4A mRNA (PMID 36008994)
- [Air Pollutants results in increased abundance of Soot] which results in increased expression of MS4A4A mRNA (PMID 34911549)
- [Air Pollutants results in increased abundance of [Ozone co-treated with Soot]] which results in decreased expression of MS4A4B mRNA (PMID 34911549)
- [Air Pollutants results in increased abundance of Ozone] which results in decreased expression of MS4A4B mRNA (PMID 34911549)
- [Air Pollutants results in increased abundance of [Ozone co-treated with Soot]] which results in decreased expression of MS4A4D mRNA (PMID 34911549)
- [Air Pollutants results in increased abundance of Ozone] which results in decreased expression of MS4A4D mRNA (PMID 34911549)
- [Air Pollutants results in increased abundance of [Ozone co-treated with Soot]] which results in decreased expression of MS4A6B mRNA (PMID 34911549)
- [Air Pollutants results in increased abundance of Particulate Matter] which results in decreased expression of MS4A6B mRNA (PMID 36008994)
- [Air Pollutants results in increased abundance of [Ozone co-treated with Soot]] which results in decreased expression of MS4A6C mRNA (PMID 34911549)
- [Air Pollutants results in increased abundance of Ozone] which results in decreased expression of MS4A6C mRNA (PMID 34911549)
- [Air Pollutants results in increased abundance of Particulate Matter] which results in decreased expression of MS4A6C mRNA (PMID 36008994)
- [Air Pollutants results in increased abundance of [Ozone co-treated with Soot]] which results in increased expression of MS4A6D mRNA (PMID 34911549)
- [Air Pollutants results in increased abundance of Ozone] which results in increased expression of MS4A6D mRNA (PMID 34911549)
- [[Air Pollutants results in increased abundance of Particulate Matter] which co-treated with Ovalbumin] results in increased expression of MS4A6D mRNA (PMID 32846909)
- [Air Pollutants results in increased abundance of Soot] which results in increased expression of MS4A6D mRNA (PMID 34911549)
- [Air Pollutants results in increased abundance of [Ozone co-treated with Soot]] which results in increased expression of MS4A7 mRNA (PMID 34911549)
- [Air Pollutants results in increased abundance of [Ozone co-treated with Soot]] which results in increased expression of MS4A8A mRNA (PMID 34911549)
- [Air Pollutants results in increased abundance of Ozone] which results in increased expression of MS4A8A mRNA (PMID 34911549)
- [Air Pollutants results in increased abundance of [Ozone co-treated with Soot]] which results in decreased expression of MSANTD2 mRNA (PMID 34911549)
- [Air Pollutants results in increased abundance of Soot] which results in decreased expression of MSANTD2 mRNA (PMID 34911549)
- [Air Pollutants results in increased abundance of [Ozone co-treated with Soot]] which results in decreased expression of MSANTD3 mRNA (PMID 34911549)
- [Air Pollutants results in increased abundance of Particulate Matter] which results in increased expression of MSANTD4 mRNA (PMID 32579111)
- [Air Pollutants results in increased abundance of Particulate Matter] which results in increased expression of MSI1 mRNA (PMID 29883952, 32579111)
- [Air Pollutants results in increased abundance of Particulate Matter] which results in increased expression of MSLN mRNA (PMID 32780721)
- [Air Pollutants results in increased abundance of Particulate Matter] which results in decreased expression of MSLNL mRNA (PMID 32579111)
- [Air Pollutants results in increased abundance of Particulate Matter] which results in increased expression of MSMO1 mRNA (PMID 32579111, 32846909)
- [Air Pollutants results in increased abundance of [Ozone co-treated with Soot]] which results in increased expression of MSR1 mRNA (PMID 34911549)
- [Air Pollutants results in increased abundance of [Ozone co-treated with Soot]] which results in increased expression of MSRB1 mRNA (PMID 34911549)
- [Air Pollutants results in increased abundance of Soot] which results in increased expression of MSRB1 mRNA (PMID 34911549)
- [Air Pollutants results in increased abundance of Particulate Matter] which results in decreased expression of MSS51 mRNA (PMID 20932730, 32579111)
- [Air Pollutants results in increased abundance of [Ozone co-treated with Soot]] which results in decreased expression of MST1R mRNA (PMID 34911549)
- [Air Pollutants results in increased abundance of [Ozone co-treated with Soot]] which results in decreased expression of MSX1 mRNA (PMID 34911549)
- [Air Pollutants results in increased abundance of [Ozone co-treated with Soot]] which results in increased expression of MT1 mRNA (PMID 34911549)
- [Air Pollutants results in increased abundance of Ozone] which results in increased expression of MT1 mRNA (PMID 22066571, 34911549)
- [Air Pollutants results in increased abundance of [Ozone co-treated with Soot]] which results in increased expression of MT2 mRNA (PMID 34911549)
- [Air Pollutants results in increased abundance of Ozone] which results in increased expression of MT2 mRNA (PMID 22066571, 27106289)
- [Air Pollutants results in increased abundance of [Ozone co-treated with Soot]] which results in increased expression of MTCH2 mRNA (PMID 34911549)
- [Air Pollutants results in increased abundance of [Ozone co-treated with Soot]] which results in decreased expression of MTCL1 mRNA (PMID 34911549)
- [Air Pollutants results in increased abundance of Particulate Matter] which results in increased expression of MTCL1 mRNA (PMID 32579111)
- [Air Pollutants results in increased abundance of [Ozone co-treated with Soot]] which results in decreased expression of MTCL2 mRNA (PMID 34911549)
- [Air Pollutants results in increased abundance of [Ozone co-treated with Soot]] which results in decreased expression of MTCP1 mRNA (PMID 34911549)
- [Air Pollutants results in increased abundance of Ozone] which results in decreased expression of MTCP1 mRNA (PMID 27106289)
- [Air Pollutants results in increased abundance of [Ozone co-treated with Soot]] which results in increased expression of MTFR2 mRNA (PMID 34911549)
- [Air Pollutants results in increased abundance of Ozone] which results in increased expression of MTFR2 mRNA (PMID 34911549)
- [Air Pollutants results in increased abundance of Particulate Matter] which results in decreased expression of MTFR2 mRNA (PMID 36008994)
- [Air Pollutants results in increased abundance of [Ozone co-treated with Soot]] which results in increased expression of MTHFD1L mRNA (PMID 34911549)
- [Air Pollutants results in increased abundance of Ozone] which results in increased expression of MTHFD1L mRNA (PMID 34911549)
- [Air Pollutants results in increased abundance of Particulate Matter] which results in increased expression of MTHFD1L mRNA (PMID 30682754, 34356074)
- [Air Pollutants results in increased abundance of [Ozone co-treated with Soot]] which results in increased expression of MTHFD2 mRNA (PMID 34911549)
- [Air Pollutants results in increased abundance of Ozone] which results in increased expression of MTHFD2 mRNA (PMID 27106289, 34911549)
- [Air Pollutants results in increased abundance of Particulate Matter] which results in decreased expression of MTHFR mRNA (PMID 32780721)
- [Air Pollutants results in increased abundance of Particulate Matter] which results in increased expression of MTHFR mRNA (PMID 32579111)
- [Air Pollutants results in increased abundance of Particulate Matter] which results in increased expression of MTLN mRNA (PMID 32579111)
- [Air Pollutants results in increased abundance of [Ozone co-treated with Soot]] which results in decreased expression of MTMR10 mRNA (PMID 34911549)
- [Air Pollutants results in increased abundance of Particulate Matter] which results in increased expression of MTMR12 mRNA (PMID 32579111)
- [Air Pollutants results in increased abundance of [Ozone co-treated with Soot]] which results in increased expression of MTMR7 mRNA (PMID 34911549)
- [Air Pollutants results in increased abundance of Ozone] which results in increased expression of MTMR7 mRNA (PMID 34911549)
- [Air Pollutants results in increased abundance of Particulate Matter] which results in decreased expression of MTOR mRNA (PMID 34037319)
- [Air Pollutants results in increased abundance of Particulate Matter] which results in decreased expression of MTOR protein (PMID 34037319)
- [Air Pollutants results in increased abundance of Particulate Matter] which results in increased expression of MTOR mRNA (PMID 32579111)
- Oils, Volatile inhibits the reaction [[Air Pollutants results in increased abundance of Particulate Matter] which results in decreased expression of MTOR mRNA] (PMID 34037319)
- Oils, Volatile inhibits the reaction [[Air Pollutants results in increased abundance of Particulate Matter] which results in decreased expression of MTOR protein] (PMID 34037319)
- [Air Pollutants results in increased abundance of Particulate Matter] which results in increased expression of MTREX mRNA (PMID 32579111)
- [Air Pollutants results in increased abundance of [Ozone co-treated with Soot]] which results in decreased expression of MTSS2 mRNA (PMID 34911549)
- [Air Pollutants results in increased abundance of [Ozone co-treated with Soot]] which results in increased expression of MTTP mRNA (PMID 34911549)
- [Air Pollutants results in increased abundance of Ozone] which results in increased expression of MTTP mRNA (PMID 34911549)
- [Air Pollutants results in increased abundance of Particulate Matter] which results in increased expression of MTTP mRNA (PMID 29883952)
- [Air Pollutants results in increased abundance of [Ozone co-treated with Soot]] which results in decreased expression of MTURN mRNA (PMID 34911549)
- [Air Pollutants results in increased abundance of Ozone] which results in decreased expression of MTURN mRNA (PMID 34911549)
- [Air Pollutants results in increased abundance of [Ozone co-treated with Soot]] which results in decreased expression of MTUS2 mRNA (PMID 34911549)
- [Air Pollutants results in increased abundance of [Ozone co-treated with Soot]] which results in increased expression of MUC1 mRNA (PMID 34911549)
- [Air Pollutants results in increased abundance of Ozone] which results in increased expression of MUC1 mRNA (PMID 34911549)
- [Air Pollutants results in increased abundance of Ozone] which results in decreased expression of MUC16 mRNA (PMID 27106289)
- [Air Pollutants results in increased abundance of Particulate Matter] which results in decreased expression of MUC2 mRNA (PMID 32579111)
- [Air Pollutants results in increased abundance of Soot] which results in increased expression of MUC20 mRNA (PMID 34911549)
- [Air Pollutants results in increased abundance of Particulate Matter] which results in decreased expression of MUC21 mRNA (PMID 32579111)
- [Air Pollutants results in increased abundance of Particulate Matter] which results in decreased expression of MUC3A mRNA (PMID 29883952)
- [Air Pollutants results in increased abundance of Particulate Matter] which results in increased expression of MUC4 mRNA (PMID 29883952)
- [Air Pollutants results in increased abundance of Particulate Matter] which results in decreased expression of MUC5AC mRNA (PMID 38698414)
- [Air Pollutants results in increased abundance of [Ozone co-treated with Soot]] which results in increased expression of MUC5B mRNA (PMID 34911549)
- [Air Pollutants results in increased abundance of Ozone] which results in increased expression of MUC5B mRNA (PMID 34911549)
- [Air Pollutants results in increased abundance of Particulate Matter] which results in increased expression of MUC5B mRNA (PMID 29883952)
- [Air Pollutants results in increased abundance of [Ozone co-treated with Soot]] which results in increased expression of MUCL3 mRNA (PMID 34911549)
- [Air Pollutants results in increased abundance of Ozone] which results in increased expression of MUCL3 mRNA (PMID 34911549)
- [Air Pollutants results in increased abundance of Particulate Matter] which results in increased expression of MUG2 mRNA (PMID 29883952)
- [Air Pollutants results in increased abundance of Particulate Matter] which results in decreased expression of MUP3 mRNA (PMID 32780721)
- [Air Pollutants results in increased abundance of Particulate Matter] which results in decreased expression of MUP5 mRNA (PMID 32579111)
- [Air Pollutants results in increased abundance of [Ozone co-treated with Soot]] which results in decreased expression of MUSTN1 mRNA (PMID 34911549)
- [Air Pollutants results in increased abundance of Ozone] which results in decreased expression of MUSTN1 mRNA (PMID 34911549)
- [Air Pollutants results in increased abundance of [Ozone co-treated with Soot]] which results in increased expression of MVD mRNA (PMID 34911549)
- [Air Pollutants results in increased abundance of Ozone] which results in increased expression of MVD mRNA (PMID 34911549)
- [Air Pollutants results in increased abundance of Particulate Matter] which results in increased expression of MX1 mRNA (PMID 36008994)
- [Air Pollutants results in increased abundance of [Ozone co-treated with Soot]] which results in decreased expression of MX2 mRNA (PMID 34911549)
- [Air Pollutants results in increased abundance of Particulate Matter] which results in increased expression of MX2 mRNA (PMID 36008994)
- [Air Pollutants results in increased abundance of Particulate Matter] which results in decreased expression of MXD1 mRNA (PMID 32780721)
- [Air Pollutants results in increased abundance of Soot] which results in increased expression of MXD1 mRNA (PMID 34911549)
- [Air Pollutants results in increased abundance of [Ozone co-treated with Soot]] which results in increased expression of MXD3 mRNA (PMID 34911549)
- [Air Pollutants results in increased abundance of Ozone] which results in increased expression of MXD3 mRNA (PMID 27106289, 34911549)
- [Air Pollutants results in increased abundance of Particulate Matter] which results in decreased expression of MXD3 mRNA (PMID 32579111)
- [Air Pollutants results in increased abundance of Particulate Matter] which results in increased expression of MXD3 mRNA (PMID 34356074)
- [Air Pollutants results in increased abundance of [Ozone co-treated with Soot]] which results in decreased expression of MXD4 mRNA (PMID 34911549)
- [Air Pollutants results in increased abundance of Ozone] which results in decreased expression of MXD4 mRNA (PMID 34911549)
- [Air Pollutants results in increased abundance of Particulate Matter] which results in decreased expression of MXD4 mRNA (PMID 36008994)
- [Air Pollutants results in increased abundance of [Ozone co-treated with Soot]] which results in decreased expression of MXRA7 mRNA (PMID 34911549)
- [Air Pollutants results in increased abundance of [Ozone co-treated with Soot]] which results in decreased expression of MXRA8 mRNA (PMID 34911549)
- [Air Pollutants results in increased abundance of [Ozone co-treated with Soot]] which results in increased expression of MYB mRNA (PMID 34911549)
- [Air Pollutants results in increased abundance of Ozone] which results in increased expression of MYB mRNA (PMID 34911549)
- [Air Pollutants results in increased abundance of [Ozone co-treated with Soot]] which results in increased expression of MYBBP1A mRNA (PMID 34911549)
- [Air Pollutants results in increased abundance of Particulate Matter] which results in increased expression of MYBBP1A mRNA (PMID 32579111)
- [Air Pollutants results in increased abundance of [Ozone co-treated with Soot]] which results in increased expression of MYBL1 mRNA (PMID 34911549)
- [Air Pollutants results in increased abundance of [Ozone co-treated with Soot]] which results in increased expression of MYBL2 mRNA (PMID 34911549)
- [Air Pollutants results in increased abundance of Ozone] which results in increased expression of MYBL2 mRNA (PMID 34911549)
- [Air Pollutants results in increased abundance of Particulate Matter] which results in decreased expression of MYBL2 mRNA (PMID 36008994)
- [Air Pollutants results in increased abundance of [Ozone co-treated with Soot]] which affects the expression of MYBPC2 mRNA (PMID 34911549)
- [Air Pollutants results in increased abundance of Ozone] which results in decreased expression of MYBPC3 mRNA (PMID 34911549)
- [Air Pollutants results in increased abundance of Particulate Matter] which affects the expression of MYBPC3 mRNA (PMID 32636363)
- [Air Pollutants results in increased abundance of Particulate Matter] which results in increased expression of MYBPH mRNA (PMID 32780721)
- [Air Pollutants results in increased abundance of Ozone] which results in decreased expression of MYBPHL mRNA (PMID 34911549)
- [Air Pollutants results in increased abundance of [Ozone co-treated with Soot]] which results in increased expression of MYC mRNA (PMID 34911549)
- [Air Pollutants results in increased abundance of Ozone] which results in increased expression of MYC mRNA (PMID 34911549)
- [Air Pollutants results in increased abundance of Particulate Matter] which results in decreased expression of MYC mRNA (PMID 32780721)
- [Air Pollutants results in increased abundance of Particulate Matter] which results in increased expression of MYC mRNA (PMID 34356074, 36008994)
- [Air Pollutants results in increased abundance of [Ozone co-treated with Soot]] which results in increased expression of MYCBP mRNA (PMID 34911549)
- [Air Pollutants results in increased abundance of Particulate Matter] which results in increased expression of MYCBP mRNA (PMID 32579111)
- [Air Pollutants results in increased abundance of [Ozone co-treated with Soot]] which results in increased expression of MYCL mRNA (PMID 34911549)
- [Air Pollutants results in increased abundance of Ozone] which results in increased expression of MYCL mRNA (PMID 34911549)
- [Air Pollutants results in increased abundance of [Ozone co-treated with Soot]] which results in increased expression of MYCN mRNA (PMID 34911549)
- [Air Pollutants results in increased abundance of Ozone] which results in increased expression of MYCN mRNA (PMID 27106289, 34911549)
- [Air Pollutants results in increased abundance of [Ozone co-treated with Soot]] which results in decreased expression of MYCT1 mRNA (PMID 34911549)
- [Air Pollutants results in increased abundance of Particulate Matter] which results in decreased expression of MYCT1 mRNA (PMID 29883952)
- [Air Pollutants results in increased abundance of Particulate Matter] which results in increased expression of MYCT1 mRNA (PMID 39002939)
- [Air Pollutants results in increased abundance of Particulate Matter] which results in decreased expression of MYD88 mRNA (PMID 32004873)
- [Air Pollutants results in increased abundance of Particulate Matter] which results in increased expression of MYD88 mRNA (PMID 20932730, 32004873, 35795853)
- [Air Pollutants results in increased abundance of Particulate Matter] which results in increased expression of MYD88 protein (PMID 35795853)
- salvianolic acid B inhibits the reaction [[Air Pollutants results in increased abundance of Particulate Matter] which results in increased expression of MYD88 mRNA] (PMID 35795853)
- salvianolic acid B inhibits the reaction [[Air Pollutants results in increased abundance of Particulate Matter] which results in increased expression of MYD88 protein] (PMID 35795853)
- ST2825 inhibits the reaction [[Air Pollutants results in increased abundance of Particulate Matter] which results in increased expression of MYD88 mRNA] (PMID 35795853)
- ST2825 inhibits the reaction [[Air Pollutants results in increased abundance of Particulate Matter] which results in increased expression of MYD88 protein] (PMID 35795853)
- [Air Pollutants results in increased abundance of Particulate Matter] which results in increased expression of MYF6 mRNA (PMID 32780721)
- [Air Pollutants results in increased abundance of Particulate Matter] which results in increased expression of MYH1 mRNA (PMID 32780721)
- [Air Pollutants results in increased abundance of [Ozone co-treated with Soot]] which results in decreased expression of MYH10 mRNA (PMID 34911549)
- [Air Pollutants results in increased abundance of Ozone] which results in decreased expression of MYH10 mRNA (PMID 34911549)
- [Air Pollutants results in increased abundance of Ozone] which results in decreased expression of MYH11 mRNA (PMID 34911549)
- [Air Pollutants results in increased abundance of Soot] which results in decreased expression of MYH11 mRNA (PMID 34911549)
- [Air Pollutants results in increased abundance of [Ozone co-treated with Soot]] which results in decreased expression of MYH13 mRNA (PMID 34911549)
- [Air Pollutants results in increased abundance of Particulate Matter] which results in increased expression of MYH15 mRNA (PMID 32579111)
- [Air Pollutants results in increased abundance of Particulate Matter] which results in increased expression of MYH2 mRNA (PMID 32780721)
- [Air Pollutants results in increased abundance of Particulate Matter] which results in increased expression of MYH3 mRNA (PMID 32780721)
- [Air Pollutants results in increased abundance of Particulate Matter] which results in increased expression of MYH4 mRNA (PMID 32780721)
- [Air Pollutants results in increased abundance of Ozone] which results in decreased expression of MYH6 mRNA (PMID 34911549)
- [Air Pollutants results in increased abundance of [Ozone co-treated with Soot]] which results in decreased expression of MYH7 mRNA (PMID 34911549)
- [Air Pollutants results in increased abundance of Particulate Matter] which results in increased expression of MYH8 mRNA (PMID 32780721)
- [Air Pollutants results in increased abundance of [Ozone co-treated with Soot]] which results in decreased expression of MYL1 mRNA (PMID 34911549)
- [Air Pollutants results in increased abundance of Ozone] which results in decreased expression of MYL12A mRNA (PMID 34911549)
- [Air Pollutants results in increased abundance of Soot] which results in increased expression of MYL12B mRNA (PMID 34911549)
